# CblR regulon

Organism: Halorubrum lacusprofundi ATCC 49239
Source: RegPrecise 3
Regulator type: Transcription factor
Size: 24 genes in 9 operons
Method: comparative genomics reconstruction; positions are relative to the first gene's start codon

Regulated operons:
- cobN-cbiC-cbiJ. Site: AAATCAACCATGGTTGTAGT at -45 (score 5.4). Genes: cobN (Hlac_3461): CobN component of cobalt chelatase involved in B12 biosynthesis; cbiC (Hlac_3460): Cobalt-precorrin-8x methylmutase (EC 5.4.1.2); cbiJ (Hlac_3459): Cobalt-precorrin-6y C5-methyltransferase (EC 2.1.1.-).
- cbiD-II. Site: AGATAAAGTATAGTTGAACT at -33 (score 4.4). Genes: cbiD-II (Hlac_3458): B12 biosynthesis-related protein, possible CbiD equivalent.
- btuC-btuD. Site: ACTACAAGTTTTGTTGGAGA at -24 (score 4.3). Genes: btuC (Hlac_0881): Vitamin B12 ABC transporter, permease component BtuC; btuD (Hlac_0882): Vitamin B12 ABC transporter, ATPase component BtuD.
- nrdR-nrdB2-nrdA2. Site: AATACAAGTTTAGTTGTGTT at -136 (score 5.5). Genes: nrdR (Hlac_2946): Ribonucleotide reductase transcriptional regulator NrdR; nrdB2 (Hlac_2945): Ribonucleotide reductase of class Ia (aerobic), beta subunit (EC 1.17.4.1); nrdA2 (Hlac_2944): Ribonucleotide reductase of class Ia (aerobic), alpha subunit (EC 1.17.4.1).
- cbtA-cbiX_2. Site: TTTACAAGCTCAGTTGTGTT at -229 (score 4.9). Genes: cbtA (Hlac_3464): Predicted cobalt transporter CbtA; cbiX_2 (Hlac_3465): conserved cobalamin cluster protein CbiX 2 (probable ferredoxin-like iron-sulfur protein).
- btuF. Site: TCTCCAACAAAACTTGTAGT at -58 (score 4.3). Genes: btuF (Hlac_0880): Vitamin B12 ABC transporter, B12-binding component BtuF.
- cbiT-cbiL-cbiF-cbiG-cbiH-cbiH-VNG1558H-VNG1559H-cbiK-VNG1562H. Site: AGCTCAACCAAAATTGTTTT at -46 (score 5). Genes: cbiT (Hlac_3478): Cobalt-precorrin-6y C15-methyltransferase [decarboxylating] (EC 2.1.1.-); cbiL (Hlac_3477): Cobalt-precorrin-2 C20-methyltransferase (EC 2.1.1.130); cbiF (Hlac_3476): Cobalt-precorrin-4 C11-methyltransferase (EC 2.1.1.133); cbiG (Hlac_3475): Cobalamin biosynthesis protein CbiG; cbiH (Hlac_3474): Cobalt-precorrin-3b C17-methyltransferase; cbiH (Hlac_3473): Cobalt-precorrin-3b C17-methyltransferase; VNG1558H (Hlac_3472): conserved cobalamin operon protein; VNG1559H (Hlac_3471): conserved cobalamin operon protein; cbiK (Hlac_3470): Sirohydrochlorin cobaltochelatase (EC 4.99.1.3) / Putative 2Fe-2S ferredoxin CbiW involved in B12 biosynthesis; VNG1562H (Hlac_3469): conserved cobalamin operon protein.
- cbtB. Site: TTTACAAGCTCAGTTGTGTT at -39 (score 4.9). Genes: cbtB (Hlac_3463): Cobalt transporter subunit CbtB, putative.
- chlID. Site: ACTACAACCATGGTTGATTT at -9 (score 5.4). Genes: chlID (Hlac_3462): ChlI component of cobalt chelatase involved in B12 biosynthesis / ChlD component of cobalt chelatase involved in B12 biosynthesis.

Biological process: Cobalamin biosynthesis
Regulog: CblR - Halobacteriales
